Kinase: Mylk2 (myosin, light polypeptide kinase 2, skeletal muscle)
Species: Mus musculus
Database: PhosphoSitePlus kinase-substrate dataset
Notation: residue and position, then seven residues on each side, with modifiable residues in lower case

Substrates (1):
- Myl7 (myosin, light polypeptide 7, regulatory): S23 KQAQRGssNVFsMFE (in vivo); S22 TKQAQRGssNVFsMF (in vivo)
